Relations of Homo sapiens ALG1 in Comparative Toxicogenomics Database, through Pathway Commons

ALG1 is affected by 4,4'-sulfonyldiphenol [PMID 34186270]; Arsenic [PMID 25304211]; N(alpha)-methyl-L-tryptophan [PMID 31054353]; aristolochic acid A [PMID 33212167]; bisphenol A [PMID 31601247, 34186270]; cyclosporin A [PMID 25562108]; doxorubicin [PMID 29803840]; ivermectin [PMID 32959892]; perfluorooctanoic acid [PMID 26879310]; urethane [PMID 28818685]; valproic acid [PMID 29501571].